Caption: Scheme of the proposed pathway of aromatic amino acids metabolism: The blue box (left) includes the metabolites related to the tryptophan metabolism studied in this work. The green box (right) includes the metabolites related to the tyrosine and phenylalanine metabolisms. Possible biosynthetic pathways leading to the de novo synthesis of three aromatic amino acids are included. The metabolites that include abbreviation in parentheses were measured by the UPLC-MS/MS method.
Paper: Modulating Wine Aromatic Amino Acid Catabolites by Using Torulaspora delbrueckii in Sequentially Inoculated Fermentations or Saccharomyces cerevisiae Alone. M. Antonia Álvarez-Fernández, et al. Microorganisms. 2020 Sep;8(9):1349. PMC7565473, F1
Pathway figure: Scheme of the proposed pathway of aromatic amino acids metabolism: The blue box (left) includes the metabolites related to the tryptophan metabolism studied in this work
